MNXR174387: arabinogalactan endo-1,4-beta-galactosidase

Reaction: arabinogalactan + H2O = a-galctotetrose
Not balanced or not checked.
Compounds:
- arabinogalactan (MNXM16132; chebi:27569)
- H2O (WATER; mnx:WATER), H2O, charge 0, SMILES [H]O[H]
- a-galctotetrose (MNXM17995; seedM:cpd28366)
EC numbers: 3.2.1.89 (arabinogalactan endo-beta-1,4-galactanase)

The same reaction in each source database:
- ModelSEED rxn18003 (arabinogalactan endo-1,4-beta-galactosidase; 3.2.1.89-RXN.c; arabinogalactan 4-beta-D-galactanohydrolase; arabinogalactanase; endo-1,4-beta-galactanase; galactanase): H2O + Arabinogalactan = a-galctotetrose
